Pathway: malonyl-CoA biosynthesis
Organism: Burkholderia ambifaria (strain ATCC BAA-244 / DSM 16087 / CCUG 44356 / LMG 19182 / AMMD) (Burkholderia cepacia (strain AMMD))

Class: Lipid metabolism

Sub-pathway: malonyl-CoA from acetyl-CoA
Step 1 of 1: Acetyl-coenzyme A carboxylase carboxyl transferase subunit alpha, gene accA (Bamb_2111), UniProt Q0BDV6, EC 2.1.3.15
  N(6)-carboxybiotinyl-L-lysyl-[protein] + acetyl-CoA = N(6)-biotinyl-L-lysyl-[protein] + malonyl-CoA [RHEA:54728]
  Location: Cytoplasm
  Evidence for the pathway: by sequence model
